receptor protein serine/threonine kinase
EC 2.7.11.30
Class: Transferases > Transferring phosphorus-containing groups > Protein-serine/threonine kinases
Systematic name: ATP:[receptor-protein] phosphotransferase
Also called: activin receptor kinase; receptor type I serine/threonine protein kinase; receptor type II serine/threonine protein kinase; STK13; TGF-beta kinase; receptor serine/threonine protein kinase

## Reaction
ATP + [receptor-protein] = ADP + [receptor-protein] phosphate

## Reactions in KEGG
ATP + Protein <=> ADP + Phosphoprotein (R00162)

## Substrates
ATP; [receptor-protein]

## Products
ADP; [receptor-protein] phosphate

## Comment
The transforming growth factor beta (TGF-beta) family of cytokines regulates cell proliferation, differentiation, recognition and death. Signalling occurs by the binding of ligand to the type II receptor, which is the constitutively active kinase. Bound TGF-beta is then recognized by receptor I, which is phosphorylated and can propagate the signal to downstream substrates [1,3].

## Orthologs
activin receptor-like kinase 1 (ACVRL1, ALK1, K13594): human ACVRL1
activin receptor type-1B (ACVR1B, ALK4, K13567): human ACVR1B
bone morphogenetic protein receptor type-1B (BMPR1B, ALK6, K13578): human BMPR1B
bone morphogenetic protein receptor type-1A (BMPR1A, ALK3, K04673): human BMPR1A
TGF-beta receptor type-2 (TGFBR2, K04388): human TGFBR2
anti-mullerian hormone receptor type-2 (AMHR2, K04672): human AMHR2
activin receptor type-1C (ACVR1C, ALK7, K13568): human ACVR1C
TGF-beta receptor type-1 (TGFBR1, ALK5, K04674): human TGFBR1
bone morphogenetic protein receptor type-2 (BMPR2, K04671): human BMPR2
activin receptor type-2B (ACVR2B, K13596): human ACVR2B
activin receptor type-2A (ACVR2A, K04670): human ACVR2A
activin receptor type-1 (ACVR1, ALK2, K04675): human ACVR1

## History
EC 2.7.11.30 created 2005 (EC 2.7.1.37 part-incorporated 2005)

## References
Wrana JL et al. Mechanism of activation of the TGF-beta receptor. Nature 370:341-7 (1994) PMID:8047140
Massague J and Chen YG. Controlling TGF-beta signaling. Genes Dev 14:627-44 (2000) PMID:10733523
de Caestecker MP et al. Characterization of functional domains within Smad4/DPC4. J Biol Chem 272:13690-6 (1997) PMID:9153220
